L-methionine biosynthesis via de novo pathway in Coleus scutellarioides (Coleus) (Plectranthus scutellarioides)

Class: Amino-acid biosynthesis

Sub-pathway: L-methionine from L-homocysteine (MetE route)
Step 1 of 1: 5-methyltetrahydropteroyltriglutamate--homocysteine methyltransferase, gene MET, UniProt Q42662, EC 2.1.1.14
  5-methyltetrahydropteroyltri-L-glutamate + L-homocysteine = tetrahydropteroyltri-L-glutamate + L-methionine [RHEA:21196]
  Cofactors: Zn(2+)
  Location: Cytoplasm
